MNXR189506: Thymidine kinase GTPThymidine

Reaction: GDP (MNXM1103285) + H(+) (MNXM1) + dTMP (MNXM257) = GTP (MNXM1103553) + thymidine (MNXM420)
Mass and charge balanced.
Compounds:
- GDP (MNXM1103285; chebi:58189), C10H12N5O11P2, charge -3, SMILES NC1=NC2=C(N=CN2[C@@H]2O[C@H](COP(=O)([O-])OP(=O)([O-])[O-])[C@@H](O)[C@H]2O)C(=O)N1
- H(+) (MNXM1; mnx:PROTON), H, charge 1, SMILES [H+]
- dTMP (MNXM257; chebi:63528), C10H13N2O8P, charge -2, SMILES CC1=CN([C@H]2C[C@H](O)[C@@H](COP(=O)([O-])[O-])O2)C(=O)NC1=O
- GTP (MNXM1103553; chebi:37565), C10H12N5O14P3, charge -4, SMILES NC1=NC2=C(N=CN2[C@@H]2O[C@H](COP(=O)([O-])OP(=O)([O-])OP(=O)([O-])[O-])[C@@H](O)[C@H]2O)C(=O)N1
- thymidine (MNXM420; chebi:17748), C10H14N2O5, charge 0, SMILES CC1=CN([C@H]2C[C@H](O)[C@@H](CO)O2)C(=O)NC1=O
EC numbers: 2.7.1.21 (thymidine kinase)

The same reaction in each source database:
- BiGG TMDK2 (Thymidine kinase GTPThymidine): DTMP C10H13N2O8P + GDP C10H12N5O11P2 + H+ = GTP C10H12N5O14P3 + Thymidine C10H14N2O5
- SABIO-RK 9997: GTP + Thymidine = dTMP + GDP
- VMH TMDK2: GTP + Thymidine => h + GDP + dTMP
